PHC1: innate immunity interactions
Curated in InnateDB. Organism: Homo sapiens.

- EED interacts with PHC1 (physical association). anti bait coimmunoprecipitation, epithelial cell, prostate gland, PMID 24457600; affinity chromatography technology, PMID 24457600